TFAP2B: pathway-derived functional interactions
Reactome functional interaction network. Organism: Homo sapiens.

TFAP2B acts on [expression control] IRAK2.
TFAP2B is acted on by [catalysis, shared input] SUMO1, UBE2I.
TFAP2B is functionally linked, without direction, to [same complex, shared input] CITED2, CITED4, CREBBP, EP300, KCTD1, KCTD15, TFAP2A, YEATS4.
TFAP2B is functionally linked, without direction, to [same reaction] CTNNB1, TCF7L1.